One subsystem of Recon3D flux-consistent model, a genome-scale metabolic model of Homo sapiens, version 3.01: 47 reactions and 41 genes.

1. Beta-Carotene Dioxygenase, EC 1.14.99.36
   Oxygen + Beta-Carotene => 2 Retinal  (cytosol)
   Genes: BCO1
   Evidence: PMID 10799297, 11401432, 1503811

2. Retinal Dehydrogenase, EC 1.2.1.36
   Water + Nicotinamide Adenine Dinucleotide + Retinal => 2 Proton + Nicotinamide Adenine Dinucleotide - Reduced + All-Trans-Retinoate  (cytosol)
   Evidence: PMID 1503811

3. 4-Oxo-Retinoic Acid Formation (Oxidation)
   Oxygen + 2 All-Trans-Retinoate => 2 4-Oxo-13-Cis-Retinoate  (cytosol)
   Evidence: PMID 1503811

4. 13-Cis-4-Oxo-Retinoic Acid Isomerase, EC 1.2.1.36
   4-Oxo-13-Cis-Retinoate <=> 13-Cis-Oxo-Retinoic Acid  (cytosol)
   Evidence: PMID 1503811

5. Retinoic Acid Hydroxylation (P450), EC 1.14.14.1
   Oxygen + Proton + Nicotinamide Adenine Dinucleotide Phosphate - Reduced + All-Trans-Retinoate => Water + Nicotinamide Adenine Dinucleotide Phosphate + 4 Hydroxy Retinoic Acid  (cytosol)
   Evidence: PMID 1503811

6. 13-Cis-Retinoic Acid Isomerase
   All-Trans-Retinoate <=> 13-Cis-Retinoate  (cytosol)
   Genes: GSTM1 or GSTM1
   Evidence: PMID 1503811, 9677409, 9806904

7. 13-Cis-4-Oxo-Retinoic Acid Formation (Oxidation)
   Oxygen + 2 13-Cis-Retinoate => 2 13-Cis-Oxo-Retinoic Acid  (cytosol)
   Evidence: PMID 1503811

8. Glucuronosyltransferase, EC 2.4.1.17
   Uridine-5'-Diphosphate-Glucuronate + 13-Cis-Retinoate => Uridine Diphosphate + 13-Cis-Retinoyl Glucuronide  (cytosol)
   Genes: UGT1A1
   Evidence: PMID 10702251

9. RE2658
   All-Trans-Retinoate <=> 9-Cis-Retinoate  (cytosol)
   Evidence: PMID 9647871

10. Retinal Dehydrogenase (NADPH), EC 1.2.3.1
   Water + Nicotinamide Adenine Dinucleotide Phosphate + Retinal => 2 Proton + Nicotinamide Adenine Dinucleotide Phosphate - Reduced + All-Trans-Retinoate  (cytosol)
   Evidence: PMID 1503811

11. Retinal Isomerase (11-Cis), EC 5.2.1.3
   Retinal <=> 11-Cis-Retinal  (cytosol)
   Evidence: PMID 1503811

12. Retinol Dehydrogenase (11-Cis, NADH), EC 1.1.1.105
   Nicotinamide Adenine Dinucleotide + 11-Cis-Retinol <=> Proton + Nicotinamide Adenine Dinucleotide - Reduced + 11-Cis-Retinal  (cytosol)
   Genes: RDH5
   Evidence: PMID 12226107, 1503811, 7836368

13. Retinal Isomerase (9-Cis), EC 5.2.1.3
   Retinal <=> All-Trans-Retinal  (cytosol)
   Evidence: PMID 1503811

14. Retinol Dehydrogenase (9-Cis, NADH), EC 1.1.1.105
   Nicotinamide Adenine Dinucleotide + 9-Cis-Retinol <=> Proton + Nicotinamide Adenine Dinucleotide - Reduced + All-Trans-Retinal  (cytosol)
   Genes: RDH5
   Evidence: PMID 12226107, 1503811, 7836368, 9115228

15. Retinol Dehydrogenase (All-Trans), EC 1.1.1.105
   Nicotinamide Adenine Dinucleotide + Retinol <=> Proton + Nicotinamide Adenine Dinucleotide - Reduced + Retinal  (cytosol)
   Genes: RDH5 or RDH16
   Evidence: PMID 10329026, 12226107, 12534290, 1503811

16. HMR 6672, EC 5.1.3.2
   13-Cis-Retinal <=> Retinal  (cytosol)
   Evidence: PMID 9647871

17. Retinyl Ester Hydrolase (9-Cis), Extracellular, EC 2.7.1.47
   Water + Fatty Acid 9-Cis-Retinol => Proton + 9-Cis-Retinol + R Total 2 Position  (extracellular space)
   Evidence: PMID 1503811

18. Retinyl Ester Hydrolase (11-Cis), Extracellular, EC 1.1.1.105
   Water + Fatty Acid 11-Cis-Retinol => Proton + 11-Cis-Retinol + R Total 2 Position  (extracellular space)
   Evidence: PMID 1503811

19. Retinyl Ester Hydrolase, Extracellular, EC 1.1.1.105
   Water + Fatty Acid Retinol => Proton + Retinol + R Total 2 Position  (extracellular space)
   Evidence: PMID 1503811

20. NADP-Retinol Dehydrogenase, EC 1.1.1.300
   Nicotinamide Adenine Dinucleotide Phosphate + Retinol => Proton + Nicotinamide Adenine Dinucleotide Phosphate - Reduced + Retinal  (endoplasmic reticulum)
   Genes: RDH11 or DHRS9 or RDH8 or RDH10 or RDH12 or DHRS3
   KEGG R08379

21. RE2651, EC 2.5.1.18
   Retinal <=> All-Trans-Retinal  (endoplasmic reticulum)
   Evidence: PMID 9647871

22. Retinal Dehydrogenase, EC 1.2.1.36
   Water + Nicotinamide Adenine Dinucleotide + All-Trans-Retinal <=> 2 Proton + Nicotinamide Adenine Dinucleotide - Reduced + 9-Cis-Retinoate  (endoplasmic reticulum)
   Evidence: PMID 10559215, 11007799, 11279029

23. RE2658, EC 3.2.1.31
   All-Trans-Retinoate <=> 9-Cis-Retinoate  (endoplasmic reticulum)
   Evidence: PMID 9647871

24. RE2655, EC 1.6.5.5
   Retinal <=> 13-Cis-Retinal  (endoplasmic reticulum)
   Evidence: PMID 9647871

25. Retinal Dehydrogenase, EC 1.2.1.36
   Water + Nicotinamide Adenine Dinucleotide + 13-Cis-Retinal <=> 2 Proton + Nicotinamide Adenine Dinucleotide - Reduced + 13-Cis-Retinoate  (endoplasmic reticulum)
   Evidence: PMID 10559215, 11007799

26. UDP-Glucuronosyltransferase 1-10 Precursor, Microsomal (13-Cis), EC 2.4.1.17
   13-Cis-Retinoate + Uridine-5'-Diphosphate-Glucuronate => Uridine Diphosphate + 13-Cis-Retinoyl Glucuronide  (endoplasmic reticulum)
   Genes: UGT1A8 or UGT1A10 or UGT1A9 or UGT2B11 or UGT2B17 or UGT2B4 or UGT1A6 or UGT1A4 or UGT1A3 or UGT1A5 or UGT2B10 or UGT2B15 or UGT2B28 or UGT1A7 or UGT1A1
   Evidence: PMID 14704335, 1503811

27. RE2659, EC 3.2.1.31
   All-Trans-Retinoate <=> 13-Cis-Retinoate  (endoplasmic reticulum)
   Evidence: PMID 9647871

28. Retinal Dehydrogenase, EC 1.2.1.36
   Water + Nicotinamide Adenine Dinucleotide + 13-Cis-Retinal <=> 2 Proton + Nicotinamide Adenine Dinucleotide - Reduced + All-Trans-Retinoate  (endoplasmic reticulum)
   Evidence: PMID 10559215

29. UDP-Glucuronosyltransferase 1-10 Precursor, Microsomal, EC 2.4.1.17
   All-Trans-Retinoate + Uridine-5'-Diphosphate-Glucuronate => Uridine Diphosphate + Retinoyl Glucuronide  (endoplasmic reticulum)
   Genes: UGT1A10 or UGT1A8
   Evidence: PMID 15117964, 9295054

30. Retinal:NAD+ Oxidoreductase, EC 1.2.1.36
   Water + Nicotinamide Adenine Dinucleotide + Retinal => 2 Proton + Nicotinamide Adenine Dinucleotide - Reduced + All-Trans-Retinoate  (endoplasmic reticulum)
   Genes: ALDH1A2 or ALDH1A1
   KEGG R02123

31. Alcohol Dehydrogenase, EC 1.1.1.1, 1.1.1.105
   Nicotinamide Adenine Dinucleotide + Retinol => Proton + Nicotinamide Adenine Dinucleotide - Reduced + Retinal  (endoplasmic reticulum)
   Genes: HSD17B6 or RDH5 or ADHFE1 or SDR16C5 or ADH6 or ADH1A or ADH7 or ADH1B or ADH5 or ADH4 or ADH1C
   KEGG R02124

32. Lecithin Retinol Acyltransferase
   Phosphatidylcholine + Retinol => 1-Acyl-Sn-Glycero-3-Phosphocholine + Fatty Acid Retinol  (cytosol)
   Genes: LRAT
   Evidence: PMID 14596594, 1503811, 15474300

33. Retinyl Ester Hydrolase
   Water + Fatty Acid Retinol => Proton + R Total 2 Position + Retinol  (cytosol)
   Genes: PNPLA4
   Evidence: PMID 1503811, 15955102

34. Retinol Dehydrogenase (All-Trans, NADPH), EC 1.1.1.105
   Nicotinamide Adenine Dinucleotide Phosphate + Retinol => Proton + Nicotinamide Adenine Dinucleotide Phosphate - Reduced + Retinal  (cytosol)
   Genes: RDH10 or RDH13 or RDH12 or RDH11 or SDR16C5 or RDH14 or RDH8
   Evidence: PMID 12226107, 12372410, 12407145, 1503811, 15258582, 15322982

35. Retinol Acyltransferase, EC 2.3.1.76
   R Total 2 Coenzyme A + Retinol => Coenzyme A + Fatty Acid Retinol  (cytosol)
   Evidence: PMID 1503811

36. Retinol Isomerase (11-Cis), EC 5.2.1.7
   Retinol <=> 11-Cis-Retinol  (cytosol)
   Evidence: PMID 1503811

37. Lecithin Retinol Acyltransferase (11-Cis), EC 1.14.14.1
   Phosphatidylcholine + 11-Cis-Retinol => 1-Acyl-Sn-Glycero-3-Phosphocholine + Fatty Acid 11-Cis-Retinol  (cytosol)
   Evidence: PMID 1503811

38. Retinyl Ester Hydrolase (11-Cis)
   Water + Fatty Acid 11-Cis-Retinol => Proton + R Total 2 Position + 11-Cis-Retinol  (cytosol)
   Evidence: PMID 1503811

39. Retinol Dehydrogenase (11-Cis, NADPH), EC 1.1.1.105
   Nicotinamide Adenine Dinucleotide Phosphate + 11-Cis-Retinol => Proton + Nicotinamide Adenine Dinucleotide Phosphate - Reduced + 11-Cis-Retinal  (cytosol)
   Genes: RDH13 or RDH12 or RDH11 or RDH14 or SDR16C5
   Evidence: PMID 12226107, 12372410, 1503811, 15258582, 15322982

40. Retinol Isomerase (9-Cis), EC 5.2.1.7
   Retinol <=> 9-Cis-Retinol  (cytosol)
   Evidence: PMID 1503811

41. Lecithin Retinol Acyltransferase (9-Cis), EC 5.4.99.7
   Phosphatidylcholine + 9-Cis-Retinol => 1-Acyl-Sn-Glycero-3-Phosphocholine + Fatty Acid 9-Cis-Retinol  (cytosol)
   Evidence: PMID 1503811

42. Retinyl Ester Hydrolase (9-Cis)
   Water + Fatty Acid 9-Cis-Retinol => Proton + R Total 2 Position + 9-Cis-Retinol  (cytosol)
   Evidence: PMID 1503811

43. Retinol Dehydrogenase (9-Cis, NADPH), EC 1.1.1.105
   Nicotinamide Adenine Dinucleotide Phosphate + 9-Cis-Retinol => Proton + Nicotinamide Adenine Dinucleotide Phosphate - Reduced + All-Trans-Retinal  (cytosol)
   Genes: SDR16C5 or RDH13 or RDH12 or RDH11 or RDH14 or RDH8
   Evidence: PMID 12226107, 12372410, 12435598, 1503811, 15258582, 15322982

44. Retinol Isomerase (13-Cis), EC 5.2.1.7
   Retinol <=> 13-Cis-Retinol  (cytosol)
   Evidence: PMID 11606944

45. Retinol Dehydrogenase (13-Cis, NADH), EC 1.1.1.105
   Nicotinamide Adenine Dinucleotide + 13-Cis-Retinol <=> Proton + Nicotinamide Adenine Dinucleotide - Reduced + 13-Cis-Retinal  (cytosol)
   Genes: RDH5
   Evidence: PMID 9115228

46. Retinal Dehydrogenase
   Water + Nicotinamide Adenine Dinucleotide + 13-Cis-Retinal => 2 Proton + Nicotinamide Adenine Dinucleotide - Reduced + 13-Cis-Retinoate  (cytosol)
   Evidence: PMID 11606944

47. Retinal Dehydrogenase (NADPH)
   Water + Nicotinamide Adenine Dinucleotide Phosphate + 13-Cis-Retinal => 2 Proton + Nicotinamide Adenine Dinucleotide Phosphate - Reduced + 13-Cis-Retinoate  (cytosol)
   Evidence: PMID 11606944

Genes: BCO1, LRAT, GSTM1, RDH5, RDH16, RDH10, RDH13, RDH12, RDH11, SDR16C5, RDH14, RDH8, PNPLA4, UGT1A10, UGT1A8, UGT1A9, UGT2B11, UGT2B17, UGT2B4, UGT1A6, UGT1A4, UGT1A3, UGT1A5, UGT2B10, UGT2B15, UGT2B28, UGT1A7, UGT1A1, DHRS9, DHRS3, HSD17B6, ADHFE1, ADH6, ADH1A, ADH7, ADH1B, ADH5, ADH4, ADH1C, ALDH1A2, ALDH1A1

Subsystem: Vitamin A metabolism